Organism: Mus musculus
Source: CORUM 5.0

Subunits:
- Bloc1s5
- Bloc1s6

Complex: Pallidin-Mu complex